MNXR187502: reaction in the MetaNetX namespace

Reaction: 2 FERRICYTOCHROME-B5 (MNXM726595) + 1-(9Z,12Z-octadecadienoyl)-2-(9Z,12Z,15Z-octadecatrienoyl)-sn-glycero-3-phosphocholine (MNXM7978) + 2 H2O (WATER) = 2 FERROCYTOCHROME-B5 (MNXM726613) + O2 (MNXM735438) + 1-(9Z-octadecaenoyl)-2-(9Z,12Z,15Z-octadecatrienoyl)-sn-glycero-3-phosphocholine (MNXM9560)
Not balanced or not checked.

The same reaction in each source database:
- ModelSEED rxn47544: O2 + 2 H+ + 1-(9Z-octadecenoyl)-2-(9Z,12Z,15Z-octadecatrienoyl)-sn-glycero-3-phosphocholine + 2 FERROCYTOCHROME-B5 = 2 H2O + 1-(9Z,12Z-octadecadienoyl)-2-(9Z,12Z,15Z-octadecatrienoyl)-sn-glycero-3-phosphocholine + 2 FERRICYTOCHROME-B5
